Natural Flavonoid Fisetin Inhibits Cellular Proliferation of Hepatic, Colorectal, and Pancreatic Cancer Cells through Modulation of Multiple Signaling Pathways
The Natural Flavonoid Fisetin Inhibits Cellular Proliferation of Hepatic, Colorectal, and Pancreatic Cancer Cells through Modulation of Multiple Signaling Pathways. Mаhmoud Youns, et al. PLoS One. 2017;12(1):e0169335. PMC5215656, F6

. CDK5 signaling pathway after treating Suit-2 cells with fisetin.

Automatic matches of the figure's words to Homo sapiens gene names (unchecked): NGF, CAD, PAK1, CTNNB1, CDK5, FOSB, EGR1
